ModelSEED model template for mycobacteria. Each reaction is followed by the functional roles that bring it into a model.

ATP + Formate + GAR => ADP + Phosphate + H+ + N-Formyl-GAR (rxn04783; conditional)
  requires: Phosphoribosylglycinamide formyltransferase 2 (EC 2.1.2.-)
ATP + H2CO3 + AIR => ADP + Phosphate + H+ + 5'-Phosphoribosyl-4-carboxy-5-aminoimidazole (rxn05229; conditional)
  requires: Phosphoribosylaminoimidazole carboxylase ATPase subunit (EC 4.1.1.21) AND Phosphoribosylaminoimidazole carboxylase catalytic subunit (EC 4.1.1.21)
S-Dihydroorotate + Ubiquinone-8 => Orotate + Ubiquinol-8 (rxn08335; conditional)
  requires: (Dihydroorotate dehydrogenase electron transfer subunit (EC 1.3.3.1) AND Dihydroorotate dehydrogenase, catalytic subunit (EC 1.3.3.1)) OR Dihydroorotate dehydrogenase (EC 1.3.3.1)
S-Dihydroorotate + Menaquinone 8 => Orotate + Menaquinol 8 (rxn08336; conditional)
  requires: (Dihydroorotate dehydrogenase electron transfer subunit (EC 1.3.3.1) AND Dihydroorotate dehydrogenase, catalytic subunit (EC 1.3.3.1)) OR Dihydroorotate dehydrogenase (EC 1.3.3.1)
H+ [outside] + Uracil [outside] <=> H+ [inside] + Uracil [inside] (rxn05197; conditional)
  requires: Cytosine/purine/uracil/thiamine/allantoin permease family protein OR Uracil permease
H+ [outside] + XAN [outside] <=> H+ [inside] + XAN [inside] (rxn05202; conditional)
  requires: Xanthine permease
H+ [outside] + Cytosine [outside] <=> H+ [inside] + Cytosine [inside] (rxn05527; conditional)
  requires: (Cytosine permease AND Purine-cytosine permease) OR Cytosine/purine/uracil/thiamine/allantoin permease family protein
H+ [outside] + Xanthosine [outside] <=> H+ [inside] + Xanthosine [inside] (rxn05680; conditional)
  requires: Xanthosine permease
H+ [outside] + Thiamin [outside] <=> H+ [inside] + Thiamin [inside] (rxn09657; conditional)
  requires: Cytosine/purine/uracil/thiamine/allantoin permease family protein

These steps belong to the pathway Nucleosides and Nucleotides.